HEPH (Homo sapiens): relations recorded in Comparative Toxicogenomics Database
Pathway Commons computed the links between genes from records about chemicals. Many just mean that two genes share a chemical or a treatment in the cited papers.

HEPH has its expression controlled by NOG [PMID 27188386].
HEPH is affected by (-)-demecolcine [PMID 23649840]; CGP 52608 [PMID 28238834]; Dasatinib [PMID 20579391]; L-ascorbic acid [PMID 17639512]; Manganese [PMID 17175027]; Mercury [PMID 16823088]; Selenium [PMID 19244175]; Vincristine [PMID 23649840]; aflatoxin B1 [PMID 27153756]; benzo[a]pyrene [PMID 27901495]; benzo[a]pyrene diol epoxide I [PMID 20382639]; bilirubin IXalpha [PMID 20196124]; bis(2-ethylhexyl) phthalate [PMID 31163220]; cadmium atom [PMID 32645461]; dorsomorphin [PMID 27188386]; doxorubicin [PMID 29803840]; entinostat [PMID 26272509, 27188386]; hydrogen peroxide [PMID 20044591]; manganese(II) chloride [PMID 17175027]; menadione [PMID 20044591]; methyl methanesulfonate [PMID 23649840]; methylmercury chloride [PMID 28001369]; nickel atom [PMID 24768652, 25583101]; quercetin [PMID 17639512]; silicon dioxide [PMID 23806026].
HEPH is affected by sodium arsenite [PMID 28589171]; sunitinib [PMID 31533062]; tebuconazole [PMID 30458266]; tert-butyl hydroperoxide [PMID 15336504]; testosterone enanthate [PMID 17440010]; thimerosal [PMID 27188386]; valproic acid [PMID 23179753, 23665938, 24383497, 25979313, 27188386, 28001369 and 1 more]; zinc dichloride [PMID 18947441].
HEPH is in a complex with RORA.